Organism: Corynebacterium glutamicum ATCC 13032
Source: Abasy Atlas

Activated targets (1):
- glxR (cg0350), CRP/FNR family transcriptional regulator: strong evidence

Repressed targets (3):
- cg2540, or membrane protein: strong evidence
- cg2543, glycolate oxidase FAD-linked subunit oxidoreductase: strong evidence
- cg2542, permease: strong evidence

Regulon: gntR3 regulon
Regulator gene: cg2544
